Reaction: H+ + NADPH + O2 + 3-Hydroxybenzoate <-> H2O + NADP+ + 3,4-Dihydroxybenzoate (SABIO-RK)